MNXR183182: 2-dimethylallyl-(6aS,11aS)-3,6a,9-trihydroxypterocarpan,NADPH:oxygen oxidoreductase (cyclizing)

Reaction: (6aS,11aS)-2-dimethylallyl-3,6a,9-trihydroxypterocarpan + O2 + NADPH = C15601 + NADP(+) + 2 H2O
Not balanced or not checked.
Compounds:
- (6aS,11aS)-2-dimethylallyl-3,6a,9-trihydroxypterocarpan (MNXM1510; chebi:50118), C20H20O5, charge 0, SMILES CC(C)=CCC1=CC2=C(C=C1O)OC[C@@]1(O)C3=C(C=C(O)C=C3)O[C@@H]21
- O2 (MNXM735438; chebi:15379), O2, charge 0, SMILES O=O
- NADPH (MNXM738702; chebi:57783), C21H26N7O17P3, charge -4, SMILES NC(=O)C1=CN([C@@H]2O[C@H](COP(=O)([O-])OP(=O)([O-])OC[C@H]3O[C@@H](N4C=NC5=C4N=CN=C5N)[C@H](OP(=O)([O-])[O-])[C@@H]3O)[C@@H](O)[C@H]2O)C=CC1
- C15601 (MNXM496894; seedM:cpd19167)
- NADP(+) (MNXM5; chebi:58349), C21H25N7O17P3, charge -3, SMILES NC(=O)C1=CC=C[N+]([C@@H]2O[C@H](COP(=O)([O-])OP(=O)([O-])OC[C@H]3O[C@@H](N4C=NC5=C4N=CN=C5N)[C@H](OP(=O)([O-])[O-])[C@@H]3O)[C@@H](O)[C@H]2O)=C1
- H2O (WATER; mnx:WATER), H2O, charge 0, SMILES [H]O[H]

The same reaction in each source database:
- ModelSEED rxn39805 (2-dimethylallyl-(6aS,11aS)-3,6a,9-trihydroxypterocarpan,NADPH:oxygen oxidoreductase (cyclizing)): NADPH + O2 + H+ + Glyceocarpin = 2 H2O + NADP + C15601
